Defective CYP26B1 causes RHFCA

Organism: Homo sapiens
Source: Reactome R-HSA-5579015

Retinoic acid (RA) is a biologically active analogue of vitamin A (retinol). RA plays an important role in regulating cell growth and differentiation.CYP26A1 and B1 are involved in the metabolic breakdown of RA by 4-hydroxylation. High expression levels of CYP26B1 in the cerebellum and pons of human brain suggests a protective role of specific tissues against retinoid damage (White et al. 2000). Defects in CYP26B1 can cause radiohumeral fusions with other skeletal and craniofacial anomalies (RHFCA; MIM:614416), a disease characterised by craniofacial malformations and multiple skeletal anomalies (Laue et al. 2011).
Evidence (PubMed): 22019272, 10823918

Parent pathway: Metabolic disorders of biological oxidation enzymes

Steps:

Step 1: Defective CYP26B1 does not 4-hydroxylate atRA
Failed reaction: it does not take place, and no products form. Normal inputs: NADPH + atRA + H+ + O2
Compartment: endoplasmic reticulum lumen
Defective catalyst: CYP26B1 R363L [endoplasmic reticulum membrane], lacking its normal retinoic acid 4-hydroxylase activity
Retinoic acid (RA) is a biologically active analogue of vitamin A (retinol). RA plays an important role in regulating cell growth and differentiation.CYP26A1 and B1 are involved in the metabolic breakdown of RA by 4-hydroxylation. High expression levels of CYP26B1 in the cerebellum and pons of human brain suggests a protective role of specific tissues against retinoid damage (White et al. 2000). Excess exogenous retinoic acid (RA) has teratogenic effects in the limb and craniofacial skeleton. Defects in CYP26B1 can cause radiohumeral fusions with other skeletal and craniofacial anomalies (RHFCA; MIM:614416), a disease characterised by craniofacial malformations and multiple skeletal anomalies. Laue et al. identified homozygosity for a 1088G-T transversion in the CYP26B1 gene, predicting an R363L substitution. The reduction of enzymatic activity for the mutant protein was comparable to that underlying a zebrafish cyp26b1 null allele, indicating that the human mutation constitutes a null allele (Laue et al. 2011).
Where:
  atRA = all-trans-retinoic acid
Evidence (PubMed): 22019272, 10823918

Participating genes (1): CYP26B1